DTTP biosynthesis in Plasmodium falciparum (isolate 3D7)

Class: Pyrimidine metabolism

Member: Thymidylate kinase, gene TMK, UniProt Q8I4S1, EC 2.7.4.8, 2.7.4.9
  dTMP + ATP = dTDP + ADP [RHEA:13517] PMID:18477629, PMID:19126267, PMID:20353400, PMID:31934749
  dGMP + ATP = dGDP + ADP [RHEA:12697] PMID:18477629, PMID:19126267, PMID:20353400, PMID:31934749
  Regulation: Inhibited by deoxyguanosine (dG), deoxythymidine (dT) and azidothymidine (AZT).
  Function: Catalyzes the phosphorylation of thymidine monophosphate (dTMP) to thymidine diphosphate (dTDP), the immediate precursor for the DNA building block dTTP (PubMed:18477629, PubMed:19126267, PubMed:20353400, PubMed:31934749). Can also phosphorylate dGMP and to a lesser extent GMP, dUMP and dIMP (PubMed:18477629, PubMed:19126267, PubMed:20353400, PubMed:31934749). Can use either ATP or dATP as phosphate donors in presence of Mg(2+) (PubMed:18477629).
  Evidence for the pathway: curator inference (PMID:18477629, PMID:19126267, PMID:20353400, PMID:31934749)
